EC 3.4.21.112: site-1 protease

Other names: mammalian subtilisin/kexin isozyme 1; membrane-bound transcription factor site-1 protease; proprotein convertase SKI-1; proprotein convertase SKI-1/S1PPS1; S1P endopeptidase; S1P protease; site-1 peptidase; SKI-1; SREBP-1 proteinase; SREBP-2 proteinase; SREBP proteinase; SREBP S1 protease; sterol-regulated luminal protease; sterol regulatory element-binding protein proteinase; sterol regulatory element-binding protein site 1 protease; subtilase SKI-1; subtilase SKI-1/S1P; subtilisin/kexin isozyme 1
Class: Hydrolases (EC 3.-.-.-) > Acting on peptide bonds (peptidases) (EC 3.4.-.-) > Serine endopeptidases (EC 3.4.21.-)
Reaction catalysed:
- Processes precursors containing basic and hydrophobic/aliphatic residues at P4 and P2, respectively, with a relatively relaxed acceptance of amino acids at P1 and P3
Comments:
- Cleaves sterol regulatory element-binding proteins (SREBPs) and thereby initiates a process by which the active fragments of the SREBPs translocate to the nucleus and activate genes controlling the synthesis and uptake of cholesterol and unsaturated fatty acids into the bloodstream.
- The enzyme also processes pro-brain-derived neurotrophic factor and undergoes autocatalytic activation in the endoplasmic reticulum through sequential cleavages.
- The enzyme can also process the unfolded protein response stress factor ATF6 at an Arg-His-Lys-Lys-|- site, and the envelope glycoprotein of the highly infectious Lassa virus and Crimean Congo hemorrhagic fever virus at Arg-Arg-Lys-Lys-|-.
- Belongs to peptidase family S8A.
Cofactors recorded on its proteins: Ca(2+) (4)

Swiss-Prot proteins (4 in 4 organisms):
- Cricetulus griseus (Chinese hamster) (Cricetulus barabensis griseus): MBTPS1 (Q9Z2A8)
- Homo sapiens (Human): MBTPS1 (Q14703)
- Mus musculus (Mouse): Mbtps1 (Q9WTZ2)
- Rattus norvegicus (Rat): Mbtps1 (Q9WTZ3)
